Glycerol degradation via glycerol kinase pathway in Brucella canis (strain ATCC 23365 / NCTC 10854 / RM-666)

Class: Polyol metabolism

Sub-pathway: sn-glycerol 3-phosphate from glycerol
Step 1 of 1: Glycerol kinase, gene glpK (BCAN_B0445), UniProt A9MB89, EC 2.7.1.30
  glycerol + ATP = sn-glycerol 3-phosphate + ADP + H(+) [RHEA:21644]
  Regulation: Inhibited by fructose 1,6-bisphosphate (FBP).
  Evidence for the pathway: by sequence model
